EGFR/Ras signaling regulates DE-cadherin/Shotgun localization to control vein morphogenesis in the Drosophila wing
EGFR/Ras signaling regulates DE-cadherin/Shotgun localization to control vein morphogenesis in the Drosophila wing. David D. O’Keefe, et al. Dev Biol. ;311(1):25-39. PMC2128780, F9

Rhomboid expression in presumptive vein cells activates Egfr ligands, leading to signaling through the Egfr/Ras pathway. Ras signaling directs vein cell identity through Dpp, and affects shg expression and protein localization (apical concentration) to alter vein cell shape in a Dpp-independent fashion.

Candidate Drosophila melanogaster genes, from OCR of the figure and alias matching: rho, ras, shg
